RHOU (Homo sapiens): relations recorded in Comparative Toxicogenomics Database
Gene-to-gene relations here were derived automatically, often by joining two papers through a shared chemical. They need not mean that one gene acts on the other.

RHOU has its expression controlled by NOG [PMID 27188386]; TGFB1 [PMID 30165855].
RHOU is affected by 17beta-estradiol [PMID 19484750, 23019147, 30165855]; 17beta-hydroxy-17-methylestra-4,9,11-trien-3-one [PMID 16751804]; 17beta-hydroxy-5alpha-androstan-3-one [PMID 29581250]; 5-aza-2'-deoxycytidine [PMID 23300844]; 8-Br-cAMP [PMID 22079614]; N(alpha)-methyl-L-tryptophan [PMID 31054353]; N-nitrosodiethylamine [PMID 21527772]; Silver [PMID 28959546]; Zinc deficiency [PMID 18593933]; all-trans-retinoic acid [PMID 23724009, 23830798, 33167477]; aristolochic acid A [PMID 33212167]; atrazine [PMID 22378314]; benzo[a]pyrene [PMID 27901495]; bis(2-ethylhexyl) phthalate [PMID 31163220]; bisphenol A [PMID 22576693, 27685785, 30816183, 32156529]; cisplatin [PMID 23300844]; cyclosporin A [PMID 25562108]; dorsomorphin [PMID 27188386]; doxorubicin [PMID 29803840]; enzalutamide [PMID 29581250]; genistein [PMID 23019147]; hydrogen peroxide [PMID 20044591]; irinotecan [PMID 18927307]; methotrexate [PMID 21678067]; paracetamol [PMID 21420995].
RHOU is affected by phenylmercury acetate [PMID 26272509, 27188386]; progesterone [PMID 18037150, 20864642]; quercetin [PMID 21632981]; silicon dioxide [PMID 23806026, 25895662]; sodium arsenite [PMID 16507464, 29319823, 34032870]; sodium dodecyl sulfate [PMID 31734321]; sulforaphane [PMID 31838189]; tamibarotene [PMID 17229644]; thimerosal [PMID 27188386]; trichostatin A [PMID 24935251, 26272509, 27188386]; triclosan [PMID 30510588]; valproic acid [PMID 17292431, 23179753, 24935251, 25979313, 26072468, 26272509 and 3 more]; vorinostat [PMID 27188386].